MNXR184611: reaction in the MetaNetX namespace

Reaction: geranylgeranyl bacteriochlorophyllide b (MNXM1100425) + 3 H(+) (MNXM1) + 3 NADPH (MNXM738702) = 3 NADP(+) (MNXM5) + (7R,8Z)-bacteriochlorophyll b (MNXM731679)
Mass and charge balanced.
Compounds:
- geranylgeranyl bacteriochlorophyllide b (MNXM1100425; seedM:cpd31745), C55H66MgN4O6, charge 0, SMILES C/C=C1/C2=CC3=C(C)C4=C5C(=C6[C@@H](CCC(=O)OC/C=C(\C)CC/C=C(\C)CC/C=C(\C)CCC=C(C)C)[C@H](C)C7=CC8=C(C)C(C(C)=O)=C9C=C([C@@H]1C)N2[Mg](N89)(N35)N76)[C@@H](C(=O)OC)C4=O
- H(+) (MNXM1; mnx:PROTON), H, charge 1, SMILES [H+]
- NADPH (MNXM738702; chebi:57783), C21H26N7O17P3, charge -4, SMILES NC(=O)C1=CN([C@@H]2O[C@H](COP(=O)([O-])OP(=O)([O-])OC[C@H]3O[C@@H](N4C=NC5=C4N=CN=C5N)[C@H](OP(=O)([O-])[O-])[C@@H]3O)[C@@H](O)[C@H]2O)C=CC1
- NADP(+) (MNXM5; chebi:58349), C21H25N7O17P3, charge -3, SMILES NC(=O)C1=CC=C[N+]([C@@H]2O[C@H](COP(=O)([O-])OP(=O)([O-])OC[C@H]3O[C@@H](N4C=NC5=C4N=CN=C5N)[C@H](OP(=O)([O-])[O-])[C@@H]3O)[C@@H](O)[C@H]2O)=C1
- (7R,8Z)-bacteriochlorophyll b (MNXM731679; chebi:30034), C55H72MgN4O6, charge 0, SMILES C/C=C1\C2=N/C(=C\C3=C(C(C)=O)C(C)=C4/C=C5\N=C(C6=C7C(=C(C)/C(=C/2)N7[Mg]N43)C(=O)[C@@H]6C(=O)OC)[C@@H](CCC(=O)OC/C=C(\C)CCC[C@H](C)CCC[C@H](C)CCCC(C)C)[C@@H]5C)[C@@H]1C

The same reaction in each source database:
- ModelSEED rxn42443: 3 NADP + Bacterio-chlorophyll b = 3 NADPH + 5 H+ + geranylgeranyl bacteriochlorophyllide b
